Organism: Synechococcus elongatus PCC 7942
Source: SynelCyc 26.5

Reaction steps:
1. NAD+ + ATP => H+ + NADP+ + ADP (EC 2.7.1.23)
   enzyme: NAD(+) kinase, encoded by ppnK2 (SYNPCC7942_1865), ppnK1 (SYNPCC7942_2304); located in cytosol
2. NADP+ [in] + NADH [in] + H+ [out] => NADPH [in] + NAD+ [in] + H+ [in] (EC 1.6.1; location: inner membrane (sensu Gram-negative Bacteria))
   enzyme: pyridine nucleotide transhydrogenase, encoded by pntA (SYNPCC7942_1612) + pntB (SYNPCC7942_1610)

Genes (4): ppnK2, ppnK1, pntA, pntB

Pathway name: NAD phosphorylation and transhydrogenation

Identifier: NADPHOS-DEPHOS-PWY-1
Pathway class: NAD Metabolism
